Glycosaminoglycan biosynthetic process, linker formation (Mouse)
Organism: Mus musculus
Type: Gene Ontology causal activity model
Sourced from: gomodel:R-HSA-1971475
Gene products: B3galt6, B3gat1, B3gat2, B3gat3, B4galt7, Slc35b4, Uxs1, Xylt1, Xylt2

Activities:
1. UDP-glucuronate decarboxylase activity, enabled by Uxs1 [sequence orthology: PMID 11877387, PMID 22810237]
   occurs in: Golgi apparatus [PMID 11877387]
   part of: UDP-D-xylose biosynthetic process [PMID 11877387]
   provides input for step 4 (Xylt1 protein xylosyltransferase activity); step 3 (Xylt2 protein xylosyltransferase activity)

2. UDP-xylose transmembrane transporter activity, enabled by Slc35b4 [sequence orthology: PMID 15911612]
   occurs in: Golgi apparatus [PMID 29867058]
   provides input for step 4 (Xylt1 protein xylosyltransferase activity); step 3 (Xylt2 protein xylosyltransferase activity)

3. protein xylosyltransferase activity, enabled by Xylt2 [direct assay, mutant phenotype: PMID 19389916]
   occurs in: Golgi apparatus [PMID 16569644]
   part of: glycosaminoglycan biosynthetic process [PMID 17517600]
   provides input for step 5 (B4galt7 xylosylprotein 4-beta-galactosyltransferase activity)

4. protein xylosyltransferase activity, enabled by Xylt1 [direct assay, mutant phenotype: PMID 19389916, PMID 24161523]
   occurs in: Golgi apparatus [PMID 16569644, PMID 24161523]
   part of: glycosaminoglycan biosynthetic process [PMID 24161523]
   provides input for step 5 (B4galt7 xylosylprotein 4-beta-galactosyltransferase activity)

5. xylosylprotein 4-beta-galactosyltransferase activity, enabled by B4galt7 [mutant phenotype: PMID 20809901]
   occurs in: Golgi apparatus [PMID 34533190]
   part of: glycosaminoglycan biosynthetic process [PMID 20809901, PMID 33208938]
   provides input for step 6 (B3galt6 galactosylxylosylprotein 3-beta-galactosyltransferase activity)

6. galactosylxylosylprotein 3-beta-galactosyltransferase activity, enabled by B3galt6 [direct assay: PMID 11551958]
   occurs in: Golgi apparatus [PMID 11551958, PMID 34533190]
   part of: glycosaminoglycan biosynthetic process [PMID 11551958]
   provides input for step 9 (B3gat1 galactosylgalactosylxylosylprotein 3-beta-glucuronosyltransferase activity); step 8 (B3gat2 galactosylgalactosylxylosylprotein 3-beta-glucuronosyltransferase activity); step 7 (B3gat3 galactosylgalactosylxylosylprotein 3-beta-glucuronosyltransferase activity)

7. galactosylgalactosylxylosylprotein 3-beta-glucuronosyltransferase activity, enabled by B3gat3 [sequence orthology: PMID 9506957]
   occurs in: Golgi apparatus [PMID 9506957]
   part of: glycosaminoglycan biosynthetic process [PMID 20164174, PMID 21771787]

8. galactosylgalactosylxylosylprotein 3-beta-glucuronosyltransferase activity, enabled by B3gat2 [sequence orthology: PMID 10358066]
   occurs in: Golgi apparatus
   part of: glycosaminoglycan biosynthetic process

9. galactosylgalactosylxylosylprotein 3-beta-glucuronosyltransferase activity, enabled by B3gat1 [mutant phenotype: PMID 12032138]
   occurs in: Golgi apparatus [PMID 16543228]
   part of: glycosaminoglycan biosynthetic process [PMID 12032138, PMID 26659409]